Pathway figure: KEGG pathways used for the influence approach
Paper: Insights gained from the reverse engineering of gene networks in keloid fibroblasts. Brandon NS Ooi, et al. Theor Biol Med Model. 2011;8:13-13. PMC3094296, F1
Candidate Homo sapiens genes, from OCR of the figure and alias matching: CXCL1, CXCL9, CXCL2, CXCR3, CXCL10, CXCL3, CXCL11, CXCL5, B2M, CXCL6, CIITA, IL1B, TLR1, RAC1, IL6, TLR2, TLR3, TRAF3, TBK1, IRF3, STAT1

Caption: KEGG pathways used for the influence approach. (A and B) Pathways taken from the cytokine-cytokine receptor interaction map. (C) Transcriptional pathway taken from antigen processing and presentation map. (D, E, F and G) Pathways taken from the toll-like receptor signaling map.
